MNXR185872: gluconate 5-dehydrogenase

Reaction: NAD(P) + D-gluconate = NAD(P)H
Not balanced or not checked.
Compounds:
- NAD(P) (MNXM137; metacycM:NAD-P-OR-NOP), C21H25N7O14P2*, charge -1, SMILES [*]O[C@@H]1[C@H](O)[C@@H](COP(=O)([O-])OP(=O)([O-])OC[C@H]2O[C@@H]([N+]3=CC=CC(C(N)=O)=C3)[C@H](O)[C@@H]2O)O[C@H]1N1C=NC2=C(N)N=CN=C21
- D-gluconate (MNXM341; chebi:18391), C6H11O7, charge -1, SMILES O=C([O-])[C@H](O)[C@@H](O)[C@H](O)[C@H](O)CO
- NAD(P)H (MNXM162231; metacycM:NADH-P-OR-NOP), C21H26N7O14P2*, charge -2, SMILES [*]O[C@@H]1[C@H](O)[C@@H](COP(=O)([O-])OP(=O)([O-])OC[C@H]2O[C@@H](N3C=CCC(C(N)=O)=C3)[C@H](O)[C@@H]2O)O[C@H]1N1C=NC2=C1N=CN=C2N
EC numbers: 1.1.1.69 (gluconate 5-dehydrogenase)

The same reaction in each source database:
- ModelSEED rxn44679: GLCN + NAD-P-OR-NOP = H+ + NADH-P-OR-NOP
